MNXR110279: R06474

Reaction: H(+) (MNXM1) + 5-Oxoavermectin "2b" aglycone (MNXM6937) + NADPH (MNXM738702) = Avermectin B2b aglycone (MNXM5629) + NADP(+) (MNXM5)
Mass and charge balanced.

The same reaction in each source database:
- KEGG R06474: 5-Oxoavermectin ''2b'' aglycone + NADPH + H+ <=> Avermectin B2b aglycone + NADP+
- ModelSEED rxn04335 (R06474): NADPH + H+ + 5-Oxoavermectin ''2b'' aglycone = NADP + Avermectin B2b aglycone
